Curated chemical-gene interactions, Comparative Toxicogenomics Database
Organism: Musca domestica

The compound results in increased activity of protein:
- HISCL1 (PMID 27139242)

Compound: Octopamine (MeSH D009655)
